A simplified schematic of cholesterol synthesis
The terminal enzymes of cholesterol synthesis, DHCR24 and DHCR7, interact physically and functionally. Winnie Luu, et al. J Lipid Res. 2015 Apr;56(4):888-897. PMC4373745, F1

A simplified schematic of cholesterol synthesis. The mevalonate pathway begins with acetyl-CoA, undergoing many intermediary reactions to produce cholesterol via the Bloch pathway or the Kandutsch-Russell pathway.

Possible Homo sapiens genes, matched automatically to the figure's text: DHCR24, DHCR7
